Gal-B2-MPEG4
Type: peptide

Targets:
1. GAL1 receptor [GALR1] (agonist; pKi 9.3; human; PMID 19199479)
2. GAL2 receptor [GALR2] (agonist; pKi 7.7; human; PMID 19199479)